Antibody-mediated immunity against respiratory viruses (using SARS-CoV-2 as an example)
Determinants of success and failure of antibody-based strategies against respiratory viruses: insights from RSV and SARS-CoV-2. Hai Guo, et al. Front Immunol. 2026 May 01;17(NA). PMC13176164, F1

Mechanisms of antibody-mediated immunity against respiratory viruses (using SARS-CoV-2 as an example). The left side illustrates the mechanisms of direct virus neutralization, while the right side depicts Fc-dependent antiviral activities. (Left) Direct neutralization: (a) Schematic structure of the SARS-CoV-2 virus. (b) Antibody-mediated dissociation or conformational modification of the spike protein, preventing virion attachment to the host cell receptor. (c) Antibody-induced virion aggregation, which may contribute to neutralization by reducing the number of particles able to bind to target cells. (d) Steric hindrance by antibodies directly blocking the interaction between the spike protein and the host cell receptor. (e) Steric hindrance by antibodies blocking the fusion of the viral envelope with the host cell membrane. (f) Antibodies blocking the conformational changes in the spike protein required for viral entry. (g) For viruses entering via the endosomal pathway, antibodies can block entry into the cytoplasm by inhibiting endosomal cleavage and/or endosomal receptor binding. (h) Antibodies inhibiting the release of progeny virus from an infected cell.(Right) Fc-mediated mechanisms: In the presence of complement and/or effector cells: (i) Antibody-coated virions are subject to enhanced neutralization and complement-mediated lysis. (ii) In the presence of FcR, Fc receptor bearing effector cells, antibody-coated virions can be opsonized and prevented from binding to host cells, or they can be taken up by phagocytes such as macrophages via ADCP, antibody-dependent cellular phagocytosis. (iii) Virus-infected cells coated with antibodies can be recognized and killed by effector cells such as NK, natural killer cells via FcR-dependent, ADCC, antibody-dependent cellular cytotoxicity. Image created with Biorender.com, with permission

Automatic matches of the figure's words to Homo sapiens gene names (unchecked): CHMP5, ERVK-8, ERVK-10, ERVK-9, ERVK-21, ERVK-18, ERVK-25, ERVK-24, ERVK-19, C1QA, C1QB
